Tetrahydrofolate interconversion in Mesomycoplasma hyopneumoniae (strain J / ATCC 25934 / NCTC 10110) (Mycoplasma hyopneumoniae)

Class: One-carbon metabolism

Member: Probable serine hydroxymethyltransferase, gene glyA (MHJ_0218), UniProt Q4AAB2, EC 2.1.2.1
  (6R)-5,10-methylene-5,6,7,8-tetrahydrofolate + glycine + H2O = (6S)-5,6,7,8-tetrahydrofolate + L-serine [RHEA:15481]
  Cofactors: pyridoxal 5'-phosphate
  Location: Cytoplasm
  Function: Catalyzes the reversible interconversion of serine and glycine with tetrahydrofolate (THF) serving as the one-carbon carrier. This reaction serves as the major source of one-carbon groups required for the biosynthesis of purines, thymidylate, methionine, and other important biomolecules.
  Evidence for the pathway: by sequence model
